Enzyme: corydaline synthase
EC 2.1.1.147
Class: Transferases > Transferring one-carbon groups > Methyltransferases
Systematic name: S-adenosyl-L-methionine:protoberberine 13-C-methyltransferase

Reaction
- S-adenosyl-L-methionine + palmatine + 2 NADPH + H+ = S-adenosyl-L-homocysteine + corydaline + 2 NADP+

Reactions in KEGG
- S-Adenosyl-L-methionine + Palmatine + 2 NADPH <=> S-Adenosyl-L-homocysteine + Corydaline + 2 NADP+ (R07241)

Substrates
- S-adenosyl-L-methionine; palmatine; NADPH; H+

Products
- S-adenosyl-L-homocysteine; corydaline; NADP+

Pathways
- Isoquinoline alkaloid biosynthesis (map00950)
- Biosynthesis of secondary metabolites (map01110)

Comment
- Also acts on 7,8-dihydropalmatine.

History
- EC 2.1.1.147 created 2002

References
- Rueffer M et al. The formation of corydaline and related alkaloids in Corydalis cava in vivo and in vitro. Canad J Chem 72:170-175 (1994)
